# RGPD2
Organism: Homo sapiens
Identifier: P0DJD1
Protein name: RANBP2-like and GRIP domain-containing protein 2

Regulation collected from pathway and interaction resources:
1. AR (Androgen receptor) regulates transcription of RGPD2 [HTRIdb; PMID 20610535]
2. FOXP3 (Forkhead box protein P3) regulates transcription of RGPD2 [HTRIdb; PMID 20554955]

Intercellular roles and location: intracellular